Organism: Penicillium rubens (strain ATCC 28089 / DSM 1075 / NRRL 1951 / Wisconsin 54-1255) (Penicillium chrysogenum)

Member: Aminoacyl-CoA ligase, gene Pc21g20650, UniProt B6HL15, EC 6.2.1.2, 6.2.1.78
  (3R)-beta-phenylalanine + ATP + CoA => (3R)-3-amino-3-phenylpropanoyl-CoA + AMP + diphosphate [RHEA:86359] PMID:21334330
  a medium-chain fatty acid + ATP + CoA => a medium-chain fatty acyl-CoA + AMP + diphosphate [RHEA:48340] PMID:21334330
  Cofactors: Mg(2+)
  Evidence for the pathway: experimental (PMID:21334330)
Member: Highly reducing polyketide synthase sorA, gene sorA, UniProt B6HNK3, EC 2.3.1.-
  Function: Highly reducing polyketide synthase; part of the gene cluster that mediates the biosynthesis of sorbicillinoids, a diverse group of yellow secondary metabolites including trichotetronine, dihydrotrichodimer ether A, ustisorbicillinol B, demethyltrichodimerol and trichodimerol. Sorbicillinoids restrict growth of competing pathogenic fungi but not of bacteria (PubMed:25580210, PubMed:27107123, PubMed:28618182). Sorbicillinoids function as inhibitors mycelial growth and sporulation to prevent overgrowth. They also maintain cell wall integrity to increase tolerance in response to abiotic and biotic stresses (By similarity). Sorbicillinoids biosynthesis requires the action of two PKSs. SorA iteratively combines three acetyl units and the growing chain is modified by the ketoacyl reductase subunit, and optional by the enoyl reductase subunit in the second cycle. The polyketide is then handed over to the PKS sorB, which adds three more acetyl units, and two methyl groups. SorB releases an aldehyde, which undergoes spontaneous cyclization resulting in the formation of sorbicillin or 2',3'-dihydrosorbicillin (PubMed:25580210). The monooxygenase sorC oxidizes sorbicillin and 2',3'-dihydrosorbicillin to 2',3'-dihydrosorbicillinol and sorbicillinol, respectively. The MFS transporter sorT, embedded in the cell membrane, manages the transport of sorbicillinol across the membrane outside the cell where the oxidoreductase sorD further converts sorbicillinol into oxosorbicillinol. SorD can also convert sorbicillinol into a broad scope of other sorbicillinoids such as epoxysorbicillinol, disorbicillinol, bisvertinolon, and dihydrobisvertinolone (Probable).
  Evidence for the pathway: experimental (PMID:25580210, PMID:27107123, PMID:28618182)
Member: Non-reducing polyketide synthase sorB, gene sorB, UniProt B6HN77, EC 2.3.1.-
  Cofactors: pantetheine 4'-phosphate
  Function: Non-reducing polyketide synthase; part of the gene cluster that mediates the biosynthesis of sorbicillinoids, a diverse group of yellow secondary metabolites including trichotetronine, dihydrotrichodimer ether A, ustisorbicillinol B, demethyltrichodimerol and trichodimerol. Sorbicillinoids restrict growth of competing pathogenic fungi but not of bacteria (PubMed:25580210, PubMed:28618182). Sorbicillinoids function as inhibitors mycelial growth and sporulation to prevent overgrowth. They also maintain cell wall integrity to increase tolerance in response to abiotic and biotic stresses (By similarity). Sorbicillinoids biosynthesis requires the action of two PKSs. SorA iteratively combines three acetyl units and the growing chain is modified by the ketoacyl reductase subunit, and optional by the enoyl reductase subunit in the second cycle. The polyketide is then handed over to the PKS sorB, which adds three more acetyl units, and two methyl groups. SorB releases an aldehyde, which undergoes spontaneous cyclization resulting in the formation of sorbicillin or 2',3'-dihydrosorbicillin (PubMed:25580210). The monooxygenase sorC oxidizes sorbicillin and 2',3'-dihydrosorbicillin to 2',3'-dihydrosorbicillinol and sorbicillinol, respectively. The MFS transporter sorT, embedded in the cell membrane, manages the transport of sorbicillinol across the membrane outside the cell where the oxidoreductase sorD further converts sorbicillinol into oxosorbicillinol. SorD can also convert sorbicillinol into a broad scope of other sorbicillinoids such as epoxysorbicillinol, disorbicillinol, bisvertinolon, and dihydrobisvertinolone (Probable).
  Evidence for the pathway: experimental (PMID:25580210)
Member: FAD-dependent monooxygenase sorC, gene sorC, UniProt B6HN76, EC 1.-.-.-
  Cofactors: FAD
  Location: Membrane; Single-pass membrane protein
  Function: FAD-dependent monooxygenase; part of the gene cluster that mediates the biosynthesis of sorbicillinoids, a diverse group of yellow secondary metabolites that restrict growth of competing pathogenic fungi but not of bacteria (PubMed:25580210, PubMed:28618182, PubMed:40052414). Within the pathway, sorC oxidizes sorbicillin and 2',3'-dihydrosorbicillin to 2',3'-dihydrosorbicillinol and sorbicillinol, respectively (PubMed:28618182, PubMed:40052414). Both NADH and NADPH are accepted as cosubstrate, with NADH having a higher overall catalytic efficiency (PubMed:40052414). Sorbicillinoids biosynthesis requires the action of two PKSs. SorA iteratively combines three acetyl units and the growing chain is modified by the ketoacyl reductase subunit, and optional by the enoyl reductase subunit in the second cycle. The polyketide is then handed over to the PKS sorB, which adds three more acetyl units, and two methyl groups. SorB releases an aldehyde, which undergoes spontaneous cyclization resulting in the formation of sorbicillin or 2',3'-dihydrosorbicillin. The monooxygenase sorC oxidizes sorbicillin and 2',3'-dihydrosorbicillin to 2',3'-dihydrosorbicillinol and sorbicillinol, respectively. The MFS transporter sorT, embedded in the cell membrane, manages the transport of sorbicillinol across the membrane outside the cell where the oxidoreductase sorD further converts sorbicillinol into oxosorbicillinol. SorD can also convert sorbicillinol into a broad scope of other sorbicillinoids such as epoxysorbicillinol, disorbicillinol, bisvertinolon, and dihydrobisvertinolone (Probable).
  Evidence for the pathway: experimental (PMID:28618182, PMID:40052414)
Member: FAD-linked oxidoreductase sorD, gene sorD, UniProt B6HNK6, EC 1.1.1.-
  Cofactors: FAD
  Location: Secreted
  Function: FAD-linked oxidoreductase; part of the gene cluster that mediates the biosynthesis of sorbicillinoids, a diverse group of yellow secondary metabolites including trichotetronine, dihydrotrichodimer ether A, ustisorbicillinol B, demethyltrichodimerol and trichodimerol. Sorbicillinoids restrict growth of competing pathogenic fungi but not of bacteria (PubMed:25580210, PubMed:28618182). Within the pathway, sorD is an extracellular enzyme that converts secreted sorbicillinol into oxosorbicillinol. SorD is a multifunctional enzyme that can also catalyze intermolecular Diels-Alder and Michael-addition dimerization reactions, and dimerization of a sorbicillinol derivative with oxosorbicillinol. It can convert sorbicillinol into a broad scope of other sorbicillinoids such as epoxysorbicillinol, disorbicillinol, bisvertinolon, and dihydrobisvertinolone (PubMed:28618182, PubMed:40052414). Sorbicillinoids biosynthesis requires the action of two PKSs. SorA iteratively combines three acetyl units and the growing chain is modified by the ketoacyl reductase subunit, and optional by the enoyl reductase subunit in the second cycle. The polyketide is then handed over to the PKS sorB, which adds three more acetyl units, and two methyl groups. SorB releases an aldehyde, which undergoes spontaneous cyclization resulting in the formation of sorbicillin or 2',3'-dihydrosorbicillin. The monooxygenase sorC oxidizes sorbicillin and 2',3'-dihydrosorbicillin to 2',3'-dihydrosorbicillinol and sorbicillinol, respectively. The MFS transporter sorT, embedded in the cell membrane, manages the transport of sorbicillinol across the membrane outside the cell where the oxidoreductase sorD further converts sorbicillinol into oxosorbicillinol. SorD can also convert sorbicillinol into a broad scope of other sorbicillinoids such as epoxysorbicillinol, disorbicillinol, bisvertinolon, and dihydrobisvertinolone (Probable).
  Evidence for the pathway: experimental (PMID:28618182, PMID:32789380, PMID:40052414)
Member: Highly reducing polyketide synthase xilA, gene xilA, UniProt B6H999, EC 3.2.1.-
  Cofactors: pantetheine 4'-phosphate
  Function: Highly reducing polyketide synthase; part of the gene cluster that mediates the biosynthesis of the 6-methyl-2-pyrone derivative xylariolide D (PubMed:35628749). XilA produces the 5-alkyl-6-methyl-2-pyrone backbone called prexylariolide D via sequential condensations of 4 malonyl-CoA units with one acetyl-CoA starter unit (PubMed:35628749). During the biosynthesis, the linear polyketide chain is branched by the addition of an acetyl unit as the origin of the methyl group at the 2-pyrone ring (PubMed:18820685). Prexylariolide D is then hydroxylated at the side chain by xilC to form the final product, xylariolide D (PubMed:35628749).
  Evidence for the pathway: experimental (PMID:35628749)
Member: Cytochrome P450 monooxygenase xilC, gene xilC, UniProt B6H997, EC 1.-.-.-
  Cofactors: heme
  Function: Cytochrome P450 monooxygenase; part of the gene cluster that mediates the biosynthesis of the 6-methyl-2-pyrone derivative xylariolide D (PubMed:35628749). XilC hydroxylates the 5-alkyl-6-methyl-2-pyrone backbone called prexylariolide D, produced by the highly reducing polyketide synthase xilA, on its side chain to form xylariolide D (Probable).
  Evidence for the pathway: curator inference (PMID:35628749)

Pathway: Secondary metabolite biosynthesis in Penicillium rubens (strain ATCC 28089 / DSM 1075 / NRRL 1951 / Wisconsin 54-1255) (Penicillium chrysogenum).
